The Major Intrinsic Protein (MIP) Family (TC 1.A.8) (part 2 of 2)
============================================================

Transporter Classification Database family. Class 1: Channels/Pores; subclass 1.A: α-Type Channels. Superfamily: Major Intrinsic Protein (MIP) Superfamily. 143 transport systems.

1.A.8.9.12  Basolateral Aqp3 of 292 aas and 6 TMSs in the frog urinary bladder (Shibata et al. 2015).
Example: Aqp3 of Xenopus laevis [Eukaryota, Metazoa]
Substrates: water
Protein: Q6IRR9 - Aqp3 protein - Xenopus laevis (African clawed frog) - 6 TMS

1.A.8.9.13  Aquaglycerolporin, Aqp (high permeability to ammonium, methylamine, glycerol and water) (Beitz et al., 2004) NH4+/NH3+CH3 transporter (Zeuthen et al., 2006).
Example: Aqp of Plasmodium falciparum (CAC88373) [Eukaryota, Apicomplexa]
Substrates: ammonium, water, ammonia, methylamine, glycerol
Protein: AQP (Q8WPZ6) - Aquaglyceroporin - Plasmodium falciparum (isolate 3D7) - 6 TMS - Cell inner membrane / Multi-pass membrane protein
Structures: 3C02
PMIDs: 11729204
Pfam: PF00230

1.A.8.9.14  Glycerolaquaporin 9, Aqp9 of 295 aas and 6 TMSs. Transports water, glycerol and arsenic trioxide, As2O3 (Palmgren et al. 2017). Primary APL cells express AQP9 significantly (2-3 logs) higher than other acute myeloid leukemia cells (AMLs), explaining their exquisite As2O3 sensitivity (Leung et al. 2007). AQP-7 and AQP-9-mediated glycerol transport in tanycyte cells may be under hormonal control to use glycerol as an energy source during the mouse estrus cycle (Yaba et al. 2017). It transports multiple neutral and ionic arsenic species including arsenic trioxide, monomethylarsenous acid (MAs(III)) and dimethylarsenic acid (DMA(V)). It also transports clinically relevant selenium species including monomethylselenic acid (MSeA), especially at acidic pH. FCCP, valinomycin and nigericin do not significantly inhibit MSeA uptake, but AQP9 also transport ionic selenite and lactate, with low efficiency compared with MSeA uptake. Selenite and lactate uptake is pH dependent and inhibited by FCCP and nigericin but not valinomycin. The selenite and lactate uptake via AQP9 can be inhibited by different lactate analogs. AQP9 transport of MSeA, selenite and lactate is inhibited by an AQP9 inhibitor, phloretin, and the AQP9 substrate, arsenite (As(III)) (Geng et al. 2017).
Example: Aqp9 of Homo sapiens [Eukaryota, Metazoa]
Substrates: lactate, selenite(2-), water, urea, rac-lactic acid, glycerol
Protein: AQP9 (O43315) - Aquaporin-9 - Homo sapiens (Human) - 6 TMS - Membrane / Multi-pass membrane protein

1.A.8.9.15  Aquaporin 9, Aqp9, small solute channel 1 of 296 aas and 6 TMSs (Wang and Ye 2016).
Example: Aqp9 of Echinococcus granulosus (Hydatid tapeworm) [Eukaryota, Metazoa]
Substrates: water, molecule
Protein: EGR_06907 (U6JHB5) - Aquaporin 9 AQP 9 Small solute channel 1 - Echinococcus granulosus (Hydatid tapeworm) - 6 TMS

1.A.8.9.16  Water/glycerol aquaglyceroporin 2, AQP2, of 294 aas and 6 TMSs (Lind et al. 2017).
Example: AQP2 of the euryhaline bay barnacle, Balanus improvisus (Darwin, 1854) (Amphibalanus improvisus) [Eukaryota, Metazoa]
Protein: ARA90646 - ARA90646.1 aquaglyceroporin 2 - Amphibalanus improvisus - 6 TMS

1.A.8.9.17  Glycerol-aquaporin of 332 aas and 6 TMSs (Stavang et al. 2015).
Example: Aqp of the salmon leach, Lepeophtheirus salmonis [Eukaryota, Metazoa]
Substrates: water, glycerol
Protein: ALA27401 - ALA27401.1 aquaporin - Lepeophtheirus salmonis - 5 TMS

1.A.8.9.18  Aquaporin of 341 aas and 7 TMSs (Ben Amira et al. 2018).
Example: Aqp of Hypocrea atroviridis (Trichoderma atroviride) [Eukaryota, Fungi]
Substrates: water
Protein: G9NVB0 - Uncharacterized protein - Hypocrea atroviridis (strain ATCC 20476 / IMI 206040) - 7 TMS

1.A.8.9.19  AQP2 (AQP9) of 312 aas and 6 TMSs; transports water, glycerol and urea as well as the drugs, melarsoprol and pentamidine (Schmidt et al. 2018). CCCP and gramicidin but not nigericin inhibit Trypanosoma brucei Aquaglyceroporins Aqp2 and Aqp3 at neutral pH (Petersen and Beitz 2020).
Example: AQP2 of Trypanosoma brucei [Eukaryota, Kinetoplastida]
Substrates: water, urea, glycerol, Melarsoprol, pentamidine
Protein: Tb10.61.2640 (Q388I5) - Aquaporin 9, putative - Trypanosoma brucei brucei (strain 927/4 GUTat10.1) - 6 TMS

1.A.8.9.20  Aquaporin of 274 aas and 6 TMSs. See Zhou et al. 2018 for its identification.
Example: Aqp of Blomia tropicalis (mite) [Eukaryota, Metazoa]
Substrates: water
Protein: ARX80214 - ARX80214.1 aquaporin - Blomia tropicalis - 6 TMS

1.A.8.9.21  Aquaporin 3, Aqp3, of 304 aas and 6 TMSs. CCCP and gramicidin but not nigericin inhibit Trypanosoma brucei Aquaglyceroporins Aqp2 and Aqp3 at neutral pH (Petersen and Beitz 2020).
Example: Aqp3 of Trypanosoma brucei [Eukaryota, Discoba]
Substrates: water, glycerol, pentamidine
Protein: AQP3 (Q6ZXT2) - Aquaglyceroporin-3 - Trypanosoma brucei brucei - 6 TMS - Membrane / Multi-pass membrane protein

1.A.8.9.22  Aquaporin-3-like protein, Aqp10b, of 374 aas and 6 TMSs (Santos et al. 2004).
Example: Aqp10b of Sparus aurata (gilthead seabream) [Eukaryota, Metazoa, Chordata]
Substrates: water
Protein: XP_030267739.1 - aquaporin-3-like - Sparus aurata - 6 TMS

1.A.8.9.23  Aqp3 of 294 aas and 6 TMSs (Mashini et al. 2022).
Example: Aqp3 of Exaiptasia diaphana [Eukaryota, Metazoa, Cnidaria]
Protein: KXJ09074.1 - Aquaporin-3 - Exaiptasia diaphana - 6 TMS

1.A.8.9.24  Aqp3 of 292 aas and 6 TMSs. It is a water channel required to promote glycerol permeability and water transport across cell membranes (Roudier et al. 2002, Gotfryd et al. 2018). It acts as a glycerol transporter in skin and plays an important role in regulating the stratum corneum and epidermal glycerol content. It is involved in skin hydration, wound healing, and tumorigenesis, and it provides the kidney medullary collecting duct with high permeability to water, thereby permitting water to move in the direction of an osmotic gradient. It is slightly permeable to urea and H2O2, and may function as a water and urea exit mechanism in antidiuresis in collecting duct cells. It may play an important role in gastrointestinal tract water transport and in glycerol metabolism. Breast cancer cell invasion and metastasis are related to AQP3, which is the transmembrane transport channel for H2O2 molecules (Zhong et al. 2022). AQP3 plays a key role in cancer and metastasis. RoT inhibits human AQP3 activity with an IC50 in the micromolar range (22.8 ± 5.8 µM for water and 6.7 ± 3.0 µM for glycerol permeability inhibition). RoT blocks AQP3-glycerol permeation by establishing strong and stable interactions at the extracellular region of AQP3 pores (Paccetti-Alves et al. 2023). AQP3-mediated activation of the AMPK/SIRT1 signaling pathway curtails gallstone formation in mice by inhibiting inflammatory injury of gallbladder mucosal epithelial cells (Wang et al. 2023). The main subtype expressed in the epidermis and dermis is AQP3. AQPs exert certain physiological functions in the skin, such as the maintenance of normal shape, the regulation of body temperature, moisturization and hydration, anti-aging, damage repair and antigen presentation. The abnormal expression of AQPs in skin cells can lead to a variety of skin diseases (Liu et al. 2023). AQP3 promotes the invasion and metastasis in cervical cancer by regulating NOX4-derived H2O2 activation of the Syk/PI3K/Akt signaling axis. Aquaglyceroporin AQP3 is expressed in the mammalian lens (Petrova et al. 2024). Decreased AQP3 expression is associated with skin dryness, skin aging, psoriasis, and delayed wound healing (Filatov et al. 2024). The AQP3 gene is expressed in the mammalian lens (Petrova et al. 2024).
Example: Aqp3 of Homo sapiens [Eukaryota, Metazoa, Chordata]
Substrates: hydrogen peroxide, water, urea, glycerol
Protein: AQP3 (Q92482) - Aquaporin-3 - Homo sapiens (Human) - 6 TMS - Cell membrane / Multi-pass membrane protein

1.A.8.10.1  Tonoplast intrinsic protein Plants TIP of Arabidopsis thaliana (P26587)
Substrates: hydrogen peroxide, water, ammonia, urea, glycerol
Protein: TIP3-1 (P26587) - Aquaporin TIP3-1 - Arabidopsis thaliana (Mouse-ear cress) - 6 TMS - Vacuole membrane / Multi-pass membrane protein
PMIDs: 16668923, 11130712, 14593172, 8624437, 11806824
Pfam: PF00230

1.A.8.10.2  Tonoplast intrinsic protein-a (transports water, urea, glycerol and gases (CO2 and NH3) Plants TIPa of Nicotiana tabacum (Q9XG70)
Substrates: water, ammonia, urea, glycerol, carbon dioxide
Protein: LOC107769367 (Q9XG70) - TIPa - Nicotiana tabacum (Common tobacco) - 7 TMS - Vacuole membrane / Multi-pass membrane protein
PMIDs: 10417709
Pfam: PF00230

1.A.8.10.3  Tonoplast intrinsic protein 1.1 (permeable to water and H2O2)PlantsTip1.1 of Arabidopsis thaliana (P25818)
Substrates: arsenate(3-), antimonate(3-), borate, hydrogen peroxide, water, ammonia, urea, glycerol
Protein: TIP1-1 (P25818) - Aquaporin TIP1-1 - Arabidopsis thaliana (Mouse-ear cress) - 7 TMS - Vacuole membrane / Multi-pass membrane protein
PMIDs: 2129561, 16668923, 8155880, 10617197, 14593172, 8281187, 8580968, 8508761, 8624437, 11806824, 14576283, 15584951, 17030879, 17105724
Pfam: PF00230

1.A.8.10.4  Vacuolar (tonoplast) NH3 channel, TIP2;3 (Loque et al., 2005). [Tip2;2 of wheat is also an NH3/H2O channel (Bertl and Kaldenhoff, 2007)]. PlantsTIP2;3 of Arabidopsis thaliana (Q9FGL2)
Substrates: water, ammonia
Protein: TIP2-3 (Q9FGL2) - Aquaporin TIP2-3 - Arabidopsis thaliana (Mouse-ear cress) - 6 TMS - Vacuole membrane / Multi-pass membrane protein
PMIDs: 11806824, 15665250, 17030879
Pfam: PF00230

1.A.8.10.5  Endoplasmic reticulum Small and Basic Intrinsic Protein; (SIP1;1) water channel (present in all plant tissues except seeds) (Ishikawa et al., 2005) May play a role in gas and water exchange between the plant and its environment via stromata (turgor-driven epidermal valves) and the hydathode pore (Pillitteri et al., 2008).
Example: SIP1;1 of Arabidopsis thaliana (Q9M8W5) [Plants]
Substrates: water, carbon dioxide
Protein: SIP1-1 (Q9M8W5) - Aquaporin SIP1-1 - Arabidopsis thaliana (Mouse-ear cress) - 6 TMS - Endoplasmic reticulum membrane / Multi-pass membrane protein
PMIDs: 11130713, 11806824, 16223486
Pfam: PF00230

1.A.8.10.6  The pollen-specific water/urea aquaporin, Tip1;3 (Soto et al. 2008) Viridiplantae
Example: Tip1;3 of Arabidopsis thaliana (O82598)
Substrates: water, urea
Protein: TIP1-3 (O82598) - Aquaporin TIP1-3 - Arabidopsis thaliana (Mouse-ear cress) - 6 TMS - Vacuole membrane / Multi-pass membrane protein
PMIDs: 10617198, 17147637, 11806824, 17030879
Pfam: PF00230

1.A.8.10.7  The pollen-specific water/urea aquaporin. Tip5;1 (Soto et al. 2008) Viridiplantae
Example: Tip5;1 of Arabidopsis thaliana (Q9STX9)
Substrates: water, urea
Protein: TIP5-1 (Q9STX9) - Probable aquaporin TIP5-1 - Arabidopsis thaliana (Mouse-ear cress) - 6 TMS - Membrane / Multi-pass membrane protein
PMIDs: 11130713, 14993207, 11806824
Pfam: PF00230

1.A.8.10.8  Aquaporin-B, AqpB of 294 aas and 6 TMSs. Tyr216 in loop D is a key residue in gating, possibly involving phosphorylation. Mutation of Tyr216 to aspartate or glutamate initiated water permeability. The truncated, permanently open AqpB yielded cells with reduced capability to cope with hypotonic stress (von Bülow et al. 2015).
Example: AqpB of Dictyostelium discoideum [Eukaryota, Dictyosteliida]
Substrates: water
Protein: aqpB (Q54WT8) - Aquaporin-B - Dictyostelium discoideum (Social amoeba) - 6 TMS - Cell membrane / Multi-pass membrane protein
PMIDs: 22262860, 15875012
Pfam: PF00230

1.A.8.10.9  Aquaporin TIP1-2 (Gamma-tonoplast intrinsic protein 2) (Gamma-TIP2) (Salt stress-induced tonoplast intrinsic protein) (Tonoplast intrinsic protein 1-2) (AtTIP1;2)
Example: TIP1-2 of Arabidopsis thaliana [Eukaryota, Viridiplantae]
Substrates: water
Protein: TIP1-2 (Q41963) - Aquaporin TIP1-2 - Arabidopsis thaliana (Mouse-ear cress) - 6 TMS - Vacuole membrane / Multi-pass membrane protein
PMIDs: 10102577, 10819329, 14593172, 8281187, 11806824, 14576283, 17030879, 17105724
Pfam: PF00230

1.A.8.10.10  Aquaporin TIP2-1 (Delta-tonoplast intrinsic protein) (Delta-TIP) (Tonoplast intrinsic protein 2-1) (AtTIP2;1) (Daniels et al. 1996). Transports water and ammonia, and can be activated by mercury (Kirscht et al. 2016). The 3-d structure is known to 1.2Å resolution (Kirscht et al. 2016). It may participate in vacuolar compartmentation and detoxification of ammonium.
Example: TIP2-1 of Arabidopsis thaliana [Eukaryota, Viridiplantae]
Substrates: water
Protein: TIP2-1 (Q41951) - Aquaporin TIP2-1 - Arabidopsis thaliana (Mouse-ear cress) - 7 TMS - Vacuole membrane / Multi-pass membrane protein
Structures: 5i32
PMIDs: 8624437, 10819329, 14593172, 8281187, 8580968, 10737809, 11806824, 14576283, 15665250, 17030879
Pfam: PF00230

1.A.8.10.11  Probable aquaporin TIP-type alpha (Alpha TIP) (Tonoplast intrinsic protein alpha)
Example: TIPA_PHAVU of Phaseolus vulgaris [Eukaryota, Viridiplantae]
Substrates: water
Protein: P23958 - Probable aquaporin TIP-type alpha - Phaseolus vulgaris (Kidney bean) (French bean) - 6 TMS - Vacuole membrane / Multi-pass membrane protein
PMIDs: 2152174, 16653198
Pfam: PF00230

1.A.8.10.12  Aquaporin SIP2-1 (OsSIP2;1) (Small basic intrinsic protein 2-1)
Example: SIP2-1 of Oryza sativa subsp. japonica [Eukaryota, Viridiplantae]
Substrates: water
Protein: SIP2-1 (Q10M80) - Aquaporin SIP2-1 - Oryza sativa subsp. japonica (Rice) - 6 TMS - Membrane / Multi-pass membrane protein
PMIDs: 16109971, 16100779, 18089549, 12869764, 16033806
Pfam: PF00230

1.A.8.10.13  Aquaporin
Example: AQP of Enterocytozoon bieneusi [Eukaryota, Fungi]
Substrates: water
Protein: AQP (B7XIC4) - Aquaporin - Enterocytozoon bieneusi (strain H348) (Microsporidian parasite) - 6 TMS - Cell membrane / Multi-pass membrane protein
PMIDs: 18060071, 19132089
Pfam: PF00230

1.A.8.10.14  Uncharacterized protein of 295 aas and 6 TMSs.
Example: UP of Volvox carteri [Eukaryota, Viridiplantae]
Protein: VOLCADRAFT_121244 (D8U5T1) - Putative uncharacterized protein - Volvox carteri f. nagariensis - 6 TMS

1.A.8.10.15  The Aquaporin-8 (Aqp8) transporter is permeable to water, NH3, formamide and H2O2, and it is present in the inner membrane of mitochondria and the plasma membrane (Bienert et al., 2007; Saparov et al., 2007; Soria et al., 2010). Cholesterol, via sterol regulatory element-binding protein (SREBP) transcription factors, activates or represses genes involved in its hepatic biosynthetic pathway, and also modulates the expression of hepatocyte mitochondrial aquaporin-8 (mtAQP8), a channel that can function as peroxiporin by facilitating the transmembrane diffusion of H2O2. The peroxiporin, mtAQP8, plays a role in the SREBP-controlled hepatocyte cholesterogenesis (Danielli et al. 2019).
Example: Aqp8 of Homo sapiens (O94778) [Eukaryota, Metazoa]
Substrates: hydrogen peroxide, water, ammonia, formamide
Protein: AQP8 (O94778) - Aquaporin-8 - Homo sapiens (Human) - 6 TMS - Membrane / Multi-pass membrane protein
OMIM: 603750
PMIDs: 9806845, 15489334, 16959974
Pfam: PF00230

1.A.8.10.16  Aqp8a.1 of 260 aas and 6 TMSs. The spaciotemporal pattern of induction of three aquaporins during embyonic development in Zebrafish has been determined, and all three, Aqp8a.1, Aqp8a.2 and Aqp8b, show distictive patterns (Koun et al. 2016).
Example: Aqp8a.1 of Danio rerio (Zebrafish) (Brachydanio rerio) [Eukaryota, Metazoa]
Substrates: water
Protein: aqp8a.1 (Q66I64) - Aqp8a protein - Danio rerio (Zebrafish) - 7 TMS

1.A.8.10.17  Aquaporin of 250 aas and 6 TMSs. It is a water channel required to facilitate the transport of water across membranes; it is involved in osmotolerance (Ghosh et al. 2006).
Example: Aquaporin of Encephalitozoon cuniculi (Microsporidian parasite) [Eukaryota, Fungi]
Substrates: water
Protein: AQP (Q8SRK2) - Aquaporin - Encephalitozoon cuniculi (strain GB-M1) (Microsporidian parasite) - 6 TMS - Cell membrane / Multi-pass membrane protein

1.A.8.10.18  Aqp0a of 263 aas and 6 TMSs. Zebrafish optical development requires regulated water permeability by Aquaporin 0 (Safrina et al. 2024).
Example: Aqp0a of Danio rerio (Zebrafish) (Brachydanio rerio) [Eukaryota, Metazoa, Chordata]
Substrates: water
Protein: mipa (Q6DEI6) - Aquaporin-0a - Danio rerio (Zebrafish) - 6 TMS - Membrane / Multi-pass membrane protein

1.A.8.11.1  Tonoplast intrinsic protein (ωTIP) PlantsωTIP of Pisum sativum (spP25794)
Substrates: water
Protein: TRG-31 (P25794) - Probable aquaporin PIP-type 7a - Pisum sativum (Garden pea) (Lathyrus oleraceus) - 6 TMS - Cell membrane / Multi-pass membrane protein
PMIDs: 1715781, 8467086
Pfam: PF00230

1.A.8.11.2  The plasma membrane aquaporin, NtAQP1 (H2O and CO2 permeable; important for photosynthesis, stomatal opening and leaf growth) (Uehlein et al., 2003; Uehlein et al., 2008)PlantsNtAQP1 of Nicotiana tabacum (CAA04750)
Substrates: water, carbon dioxide
Protein: O24662 - NtAQP1 - Nicotiana tabacum (Common tobacco) - 6 TMS - Membrane / Multi-pass membrane protein
PMIDs: 10417707
Pfam: PF00230

1.A.8.11.3  Plasma membrane aquaporin 1 (Törnroth-Horsefield et al., 2006) Forms active heterotetramers with PIP2;1 (1.A.8.11.4); down regulated under drought stress (Najafabadi et al., 2008). Transports H2O2 (Dynowski et al., 2008). Gated by H+, Ca2+, Mn2+ and Cd2+ (Verdoucq et al., 2008).
Example: PIP1.1 of Arabidopsis thaliana (P61837) [Plants]
Substrates: hydrogen peroxide, water, dioxygen, carbon dioxide, neonicotinoid insectide
Protein: PIP1-1 (P61837) - Aquaporin PIP1-1 - Arabidopsis thaliana (Mouse-ear cress) - 6 TMS - Cell membrane / Multi-pass membrane protein
PMIDs: 7920711, 11130713, 14593172, 11806824, 16839310
Pfam: PF00230

1.A.8.11.4  Plasma membrane intrinsic protein 2a (forms active heterotetramers with PIP1;1 (TC# 1.A.8.11.3); down regulated under drought stress (Najafabadi et al., 2008). Transports H2O2 (Dynowski et al., 2008). The Mesembryanthemum crystallinum PIP2;1 orthologue is an aquaporin impermeable to urea and glycerol. It is positively regulated by PKA- and PKC- mediated phosphorylation (Amezcua-Romero et al., 2010).
Example: PIP2;1 of Arabidopsis thaliana (P43286) [Plants]
Protein: PIP2-1 (P43286) - Aquaporin PIP2-1 - Arabidopsis thaliana (Mouse-ear cress) - 6 TMS - Cell membrane / Multi-pass membrane protein
PMIDs: 7920711, 11130713, 14593172, 12566588, 10737809, 11806824, 15308754, 16839310
Pfam: PF00230

1.A.8.11.5  Probable aquaporin PIP2-6 (Plasma membrane intrinsic protein 2-6) (AtPIP2;6) (Plasma membrane intrinsic protein 2e) (PIP2e)
Example: PIP2-6 of Arabidopsis thaliana [Eukaryota, Viridiplantae]
Substrates: water
Protein: PIP2-6 (Q9ZV07) - Probable aquaporin PIP2-6 - Arabidopsis thaliana (Mouse-ear cress) - 6 TMS - Cell membrane / Multi-pass membrane protein
PMIDs: 10617197, 14593172, 11806824, 17586839, 19376835
Pfam: PF00230

1.A.8.11.6  Aquaporin PIP2-8 (Plasma membrane intrinsic protein 2-8) (AtPIP2;8) (Plasma membrane intrinsic protein 3b) (PIP3b). This protein as well as 1.A.8.11.4 are possibly orthologous to spinach PIP1;2 for which the crystal structure is available (PDP# 4JC6) (Berny et al. 2016).
Example: PIP2-8 of Arabidopsis thaliana [Eukaryota, Viridiplantae]
Substrates: water
Protein: PIP2-8 (Q9ZVX8) - Probable aquaporin PIP2-8 - Arabidopsis thaliana (Mouse-ear cress) - 6 TMS - Cell membrane / Multi-pass membrane protein
PMIDs: 10617197, 14593172, 11806824, 19376835
Pfam: PF00230

1.A.8.11.7  Aquaporin PIP2;5 (PIP2-5) of 285 aas. Transports water and hydrogen peroxide (H2O2) (Bienert et al. 2014). PIP1;2 doesn't transport H2O2. TMS3 contains an LxxA motif that targets the protein to the plasma membrane from the ER. While PIP2s are in the plasma mebrane, PIP1s are retained in the ER; this motif only partly explains the difference (Chevalier and Chaumont 2015). PIP1;2 AND PIP2;5 form homo- and heterotetramers (Berny et al. 2016). PIP2;6 is 85% identical, and Ytterbium, Yb3+, increases water flow in corn roots by activiating PIP2;6, PIP2;2 and TIP2;2 (Vorob'ev et al. 2019).
Example: PIP2;5 of Zea mays [Eukaryota, Viridiplantae]
Substrates: hydrogen peroxide, water
Protein: PIP2-5 (Q9XF58) - Aquaporin PIP2-5 - Zea mays (Maize) - 6 TMS - Cell membrane / Multi-pass membrane protein

1.A.8.11.8  Aqp2 of 297 aas and 6 TMSs. Induced by both NH3 and CO2, and transports both gases. Aqp2 is found in the plasma membrane and may be involved in photoprotection. It may facilitate the efflux of NH3, preventing the uncoupling effect of high intracellular ammonia concentrations (Matsui et al. 2018).
Example: Aqp2 of Phaeodactylum tricornutum, a marine photoautotrophic diatoms [Eukaryota, Bacillariophyta]
Substrates: ammonia, carbon dioxide
Protein: BBB86746 - BBB86746.1 aquaporin - Phaeodactylum tricornutum - 6 TMS

1.A.8.11.9  Water channel, Aqp2-3 or Aqp2;3 or PIP2C of 285 aas and 6 TMSs. Ectopic expression of CrPIP2;3, a plasma membrane intrinsic protein gene from the halophyte, Canavalia rosea, enhanced drought and salt-alkali stress tolerance in Arabidopsis (Zheng et al. 2021). The Arabidopsis ortholog is presented here.
Example: PIP2C of Arabidopsis thaliana [Eukaryota, Viridiplantae]
Substrates: water
Protein: PIP2-3 (P30302) - Aquaporin PIP2-3 - Arabidopsis thaliana (Mouse-ear cress) - 6 TMS - Cell membrane / Multi-pass membrane protein

1.A.8.11.10  Pip2-4 of 291 aas with 6 TMSs. In tobacco plants, overexpression of the NtPIP2;4 gene can enhance drought resistance (Luo et al. 2025).
Example: Pip2-4 of Arabidopsis thaliana [Eukaryota, Viridiplantae, Streptophyta]
Substrates: water
Protein: PIP2-4 (Q9FF53) - Probable aquaporin PIP2-4 - Arabidopsis thaliana (Mouse-ear cress) - 6 TMS - Cell membrane / Multi-pass membrane protein

1.A.8.11.11  PIP2-4 water channel of286 aas and 6 TMSs. The PIP2;4 aquaporin water channel, primarily expressed in roots of rice, mediates both water and nonselective Na+ and K+ conductance (Tran et al. 2025).
Example: Eukaryota Viridiplantae, Streptophyta PIP2.4 of Oryza sativa spbsp. japonica
Substrates: sodium(1+), potassium(1+), water
Protein: PIP2-4 (Q8GRT8) - Aquaporin PIP2-4 - Oryza sativa subsp. japonica (Rice) - 6 TMS - Cell membrane / Multi-pass membrane protein

1.A.8.12.1  Nodulin-26 aquaporin and glycerol facilitator Plants Nodulin-26 of Glycine max (spP08995)
Substrates: water, ammonia, glycerol
Protein: P08995 - Nodulin-26 - Glycine max (Soybean) (Glycine hispida) - 6 TMS - Symbiosome / Multi-pass membrane protein
Structures: 1UFD
PMIDs: 3174457, 3822816, 1390682
Pfam: PF00230

1.A.8.12.2  The silicon (silicic acid) (undissociated form) transporter, Lsi1 (Ma et al., 2007a, b; Mitani et al., 2008). The barley orthologue Lsi1 (also called NIP2-1) is also a silicon (silicic acid) uptake channel (Chiba et al., 2009). Rice Lsi1 also transports arsenite and pentavalent mono and dimethyl arsenite (Li et al., 2009).
Example: Lsi1 of Oryza sativa (Q6Z2T3) [Plants]
Substrates: silicic acid
Protein: NIP2-1 (Q6Z2T3) - Aquaporin NIP2-1 - Oryza sativa subsp. japonica (Rice) - 6 TMS - Cell membrane / Multi-pass membrane protein
PMIDs: 16572174, 16100779, 17210932, 15685292, 12869764, 16033806
Pfam: PF00230

1.A.8.12.3  The boric acid channel protein, NIP5;1 (expressed in the root elongation zone and root hairs in response to boron deficiency) (Takano et al., 2006)PlantsNIP5;1 of Arabidopsis thaliana (NP_192776)
Substrates: inorganic anion, boric acid
Protein: NIP5-1 (Q9SV84) - Probable aquaporin NIP5-1 - Arabidopsis thaliana (Mouse-ear cress) - 6 TMS - Cell membrane / Multi-pass membrane protein
PMIDs: 10617198, 11806824, 16679457
Pfam: PF00230

1.A.8.12.4  The root-expressed MIP transporter of lactic acid, NIP2;1 (Nod26-like MIP-4; NLM4) (induced by water logging and anoxic stress; shows minimal water and glycerol transport). It may play a role in adaptation to lactic fermentaion under anaerobic stress (Choi and Roberts, 2007). Lactic acid transport is induced by anoxic stress (Choi and Roberts, 2007).Plants NIP2;1 of Arabidopsis thaliana (Q8W037)
Substrates: water, rac-lactic acid, glycerol
Protein: NIP2-1 (Q8W037) - Aquaporin NIP2-1 - Arabidopsis thaliana (Mouse-ear cress) - 6 TMS - Endoplasmic reticulum membrane / Multi-pass membrane protein
PMIDs: 10617197, 11806824, 16954136
Pfam: PF00230

1.A.8.12.5  The silicon (silicic acid) transporter, Nip2-2 (Nip2;2) (Mitani et al., 2008). Also transports arsenite (Li et al., 2009).
Example: Nip2-2 of Oryza sativa (Q67WJ8) [Plants]
Substrates: arsenite(3-), silicic acid
Protein: NIP2-2 (Q67WJ8) - Aquaporin NIP2-2 - Oryza sativa subsp. japonica (Rice) - 6 TMS - Membrane / Multi-pass membrane protein
PMIDs: 16100779, 17210932, 15685292, 12869764, 16033806
Pfam: PF00230

1.A.8.12.6  Nip7;1 arsenite channel (Isayenkov and Maathuis, 2008)
Example: Nip7. 1 of Arabidopsis thaliana (Q8LAI1) [Plants]
Substrates: arsenite(3-), borate
Protein: NIP7-1 (Q8LAI1) - Probable aquaporin NIP7-1 - Arabidopsis thaliana (Mouse-ear cress) - 7 TMS - Membrane / Multi-pass membrane protein
PMIDs: 11130713, 17147637, 11806824
Pfam: PF00230

1.A.8.12.7  Aquaporin NIP1-2 (NOD26-like intrinsic protein 1-2) (AtNIP1;2) (Nodulin-26-like major intrinsic protein 2) (NodLikeMip2) (Protein NLM2)
Example: NIP1-2 of Arabidopsis thaliana [Eukaryota, Viridiplantae]
Substrates: aluminium(1+), water
Protein: NIP1-2 (Q8LFP7) - Aquaporin NIP1-2 - Arabidopsis thaliana (Mouse-ear cress) - 6 TMS - Membrane / Multi-pass membrane protein
PMIDs: 11007982, 10617198, 14593172, 11806824, 17586839
Pfam: PF00230

1.A.8.12.8  Aquaporin NIP1-1 (NOD26-like intrinsic protein 1-1) (AtNIP1;1) (Nodulin-26-like major intrinsic protein 1) (NodLikeMip1) (Protein NLM1). NIP-like aquaporins transport water, but also arsenic, boric acid, sliicon, glycerol, urea, lactic acid and ammonia (Mitani-Ueno et al. 2011; Hwang et al. 2010). The grape ortholog appears to transport the same molecules including water and glycerol, but also arsenate, borate, selenate and cadmium (Sabir et al. 2020).
Example: NIP1-1 of Arabidopsis thaliana [Eukaryota, Viridiplantae]
Substrates: water
Protein: NIP1-1 (Q8VZW1) - Aquaporin NIP1-1 - Arabidopsis thaliana (Mouse-ear cress) - 6 TMS - Membrane / Multi-pass membrane protein
PMIDs: 9276952, 10617198, 14593172, 11007982, 11806824
Pfam: PF00230

1.A.8.12.9  Aquaporin NIP6-1 (NOD26-like intrinsic protein 6-1) (AtNIP6;1). The grape ortholog is impermeable to water, but permeable to glycerol (Sabir et al. 2020).
Example: NIP6-1 of Arabidopsis thaliana [Eukaryota, Viridiplantae]
Substrates: water
Protein: NIP6-1 (Q9SAI4) - Aquaporin NIP6-1 - Arabidopsis thaliana (Mouse-ear cress) - 6 TMS - Membrane / Multi-pass membrane protein
PMIDs: 11130712, 11806824, 16363796
Pfam: PF00230

1.A.8.12.10  Arsenite export pore, AqpS (Yang et al., 2005)
Example: AqpS of Sinorhizobium meliloti (CAC45655) [Bacteria, Proteobacteria]
Substrates: arsenite(3-)
Protein: aqpS (Q92R43) - Aquaglyceroporin AqpS - Rhizobium meliloti (strain 1021) (Ensifer meliloti) (Sinorhizobium meliloti) - 6 TMS - Membrane / Multi-pass membrane protein
PMIDs: 11481430
Pfam: PF00230

1.A.8.12.11  Uncharacterized MIP family protein of 274 aas and 6 TMSs.
Example: UP of Entamoeba histolytica [Eukaryota, Entamoebidae]
Protein: C4LYT9 - Uncharacterized protein - Entamoeba histolytica - 6 TMS

1.A.8.12.12  Uncharacterized MIP family protein of 314 aas and 8 putative TMSs. The extra 2 non-homologous TMSs appear to be N-terminal.
Example: UP of Entamoeba histolytica [Eukaryota, Entamoebidae]
Protein: C4M405 - Uncharacterized protein - Entamoeba histolytica - 8 TMS

1.A.8.12.13  Rice NIP2.1 (NIP2-1; NIP2;1) of 295 aas and 6 or 7 TMSs. It transports metaloids such as arsenous acid (arsenic) and silisic acid (silicon). The 3-D structure has been determined (Sharma et al. 2023). This protein is most similar to TC# 1.A.8.12.2 within TCDB.
Example: NIP2.1 of Zea mays [Eukaryota, Viridiplantae, Streptophyta]
Substrates: silicic acid, arsenous acid
Protein: NIP2-1 (Q19KC1) - Aquaporin NIP2-1 - Zea mays (Maize) - 7 TMS - Membrane / Multi-pass membrane protein

1.A.8.13.1  MIP family homologue Archaea Orf of Archaeoglobus fulgidus, AE000782 (ID# AF1426)
Substrates: water
Protein: aqpM (O28846) - Probable aquaporin AqpM - Archaeoglobus fulgidus (strain ATCC 49558 / DSM 4304 / JCM 9628 / NBRC 100126 / VC-16) - 6 TMS - Cell membrane / Multi-pass membrane protein
Structures: 3NE2
PMIDs: 9389475
Pfam: PF00230

1.A.8.13.2  Hg2+-inhibitable aquaporin, AqpM (transports both water and glycerol) (Kozono et al., 2003)ArchaeaAqpM of Methanothermobacter marburgensis
Substrates: water, glycerol, carbon dioxide
Protein: aqpM (Q9C4Z5) - Aquaporin AqpM - Methanothermobacter marburgensis (strain ATCC BAA-927 / DSM 2133 / JCM 14651 / NBRC 100331 / OCM 82 / Marburg) (Methanobacterium thermoautotrophicum) - 6 TMS - Cell membrane / Multi-pass membrane protein
Structures: 2EVU, 2F2B
PMIDs: 16233136, 12519768
Pfam: PF00230

1.A.8.13.3  Putative aquaporin, GlpF5, of 216 aas; probably transports water, glycerol and dihydroxyacetone (Bienert et al. 2013).
Example: GlpF5 of Lactobacillus plantarum [Bacteria, Firmicutes]
Substrates: water, dihydroxyacetone, glycerol
Protein: D7VF10 - MIP family glycerol uptake facilitator protein GlpF - Lactobacillus plantarum subsp. plantarum ATCC 14917 - 6 TMS

1.A.8.13.4  Aquaporin, Aqp, of 222 aas and 6 TMSs. It functions in hydrogen peroxide (H2O2) export from the cell, relieving oxidative stress (Tong et al. 2019). It is an H2O2-inducible bacterial "peroxiporin".
Example: Aqp of Streptococcus oligofermentans or Streptococcus cristatus [Bacteria, Firmicutes]
Substrates: hydrogen peroxide, water
Protein: WP_062123083 - WP_062123083.1 aquaporin - Streptococcus cristatus - 6 TMS

1.A.8.13.5  Aquaporin, Aqp9, of 231 aas and 6 TMSs. This protein co-localizes with the vacuolar proton pyrophosphatase to acidocalcisomes and the contractile vacuole complex (Montalvetti et al. 2004) which are involved in osmoregulation (Rohloff et al. 2004). Acidocalcisomes function as storage sites for cations and phosphorus, participate in PPi and poly P metabolism as well as volume regulation and are essential for virulence. A signalling pathway involving cyclic AMP generation is important for fusion of acidocalcisomes to the contractile vacuole complex, transference of aquaporin and volume regulation (Docampo et al. 2011). Hyperosmotic stress induces aquaporin-dependent cell shrinkage, polyphosphate synthesis, amino acid accumulation, and global gene expression changes in Trypanosoma cruzi (Li et al. 2011). Plasmodium spp. express a single AQP, Toxoplasma gondii two, while Trypanosoma cruzi and Leishamnia spp. encode up to five AQPs. Their AQPs are thought to import metabolic precursors and simultaneously to dispose of waste and to help parasites survive osmotic stress (Von Bülow and Beitz 2015).
Example: Aqp9 of Trypanosoma cruzi [Eukaryota, Euglenozoa]
Substrates: water
Protein: Q4DX44 - Aquaporin 9, putative - Trypanosoma cruzi (strain CL Brener) - 6 TMS

1.A.8.13.6  Aquaporin of 214 aas and 6 TMSs in a 2 + 1 + 2 + 1 TMS arrangement.
Example: Aqp of Bacteroidia bacterium (subsurface metagenome) [Bacteria, Bacteroidota]
Protein: MBL4715394.1 - MAG: aquaporin family protein - Bacteroidia bacterium - 5 TMS

1.A.8.14.1  Aquaglycerolporin, Aqp (high permeability to ammonium, methylamine, glycerol and water) (Beitz et al., 2004) NH4+/NH3+CH3 transporter (Zeuthen et al., 2006).ProtozoanAqp of Plasmodium falciparum (CAC88373)
Protein: AQP2 (C0H4T7) - Aquaporin, putative - Plasmodium falciparum (isolate 3D7) - 5 TMS - Membrane / Multi-pass membrane protein

1.A.8.14.2  Erythrocyte membrane-associated antigen, putative, of 541 aas and 4 - 7 TMSs.
Example: EMA of Plasmodium yoelii yoelii [Eukaryota, Apicomplexa]
Protein: EAA18262.1 - erythrocyte membrane-associated antigen, putative - Plasmodium yoelii yoelii - 5 TMS

1.A.8.14.3  Erythrocyte membrane-associated antigen, putative, of 651 aas and 7 TMSs in a 1 + 3 + 3 TMS arrangement.
Example: Aqp, putative, of Plasmodium yoelii yoelii [Eukaryota, Apicomplexa]
Protein: XP_019916727.1 - Uncharacterized protein PCOAH_00040160 - Plasmodium coatneyi - 7 TMS

1.A.8.15.1  Arsenite export pore, AqpS (Yang et al., 2005)BacteriaAqpS of Sinorhizobium meliloti (CAC45655)
Substrates: arsenite(3-)

1.A.8.16.1  Aquaporin-8 (Aqp8) transporter, permeable to water, NH3, formamide and H2O2 (present in the inner membrane of mitochondria and the plasma membrane) (Bienert et al., 2007; Saparov et al., 2007; Soria et al., 2010).
Example: Aqp8 of Homo sapiens (O94778) [Animals]
Substrates: hydrogen peroxide, water, ammonia, formamide

1.A.8.17.1  Aquaporin 11 (Aqp11) transporter (important for the development of kidney proximal tubules (Nozaki et al., 2008)).
Example: Aqp11 of Homo sapiens (Q8NBQ7) [Animals]
Substrates: water

1.A.8.17.2  
Substrates: water